MNXR166282: UDP-glucose:flavonol-3-O-beta-D-glucosyl-(1->2)-beta-D-glucoside 2'''-O-beta-D-glucosyltransferase

Reaction: UDP + H(+) + a flavonol 3-O-beta-D-glucosyl-(1->2)-beta-D-glucosyl-(1->2)-beta-D-glucoside = UDP-alpha-D-glucose + a flavonol 3-O-beta-D-glucosyl-(1->2)-beta-D-glucoside
Mass and charge balanced.
Compounds:
- UDP (MNXM1102128; chebi:58223), C9H11N2O12P2, charge -3, SMILES O=C1C=CN([C@@H]2O[C@H](COP(=O)([O-])OP(=O)([O-])[O-])[C@@H](O)[C@H]2O)C(=O)N1
- H(+) (MNXM1; mnx:PROTON), H, charge 1, SMILES [H+]
- a flavonol 3-O-beta-D-glucosyl-(1->2)-beta-D-glucosyl-(1->2)-beta-D-glucoside (MNXM734131; chebi:52143), C33H31O18*9, charge 0, SMILES [*]C1=C([*])C([*])=C(C2=C(O[C@@H]3O[C@H](CO)[C@@H](O)[C@H](O)[C@H]3O[C@@H]3O[C@H](CO)[C@@H](O)[C@H](O)[C@H]3O[C@@H]3O[C@H](CO)[C@@H](O)[C@H](O)[C@H]3O)C(=O)C3=C(O2)C([*])=C([*])C([*])=C3[*])C([*])=C1[*]
- UDP-alpha-D-glucose (MNXM1364019; chebi:58885), C15H22N2O17P2, charge -2, SMILES O=C1C=CN([C@@H]2O[C@H](COP(=O)([O-])OP(=O)([O-])O[C@H]3O[C@H](CO)[C@@H](O)[C@H](O)[C@H]3O)[C@@H](O)[C@H]2O)C(=O)N1
- a flavonol 3-O-beta-D-glucosyl-(1->2)-beta-D-glucoside (MNXM733245; chebi:52142), C27H21O13*9, charge 0, SMILES [*]C1=C([*])C([*])=C(C2=C(O[C@@H]3O[C@H](CO)[C@@H](O)[C@H](O)[C@H]3O[C@@H]3O[C@H](CO)[C@@H](O)[C@H](O)[C@H]3O)C(=O)C3=C(O2)C([*])=C([*])C([*])=C3[*])C([*])=C1[*]
EC numbers: 2.4.1.240 (flavonol-3-O-glycoside glucosyltransferase)

The same reaction in each source database:
- Rhea 23544: a flavonol 3-O-beta-D-glucosyl-(1->2)-beta-D-glucoside + UDP-alpha-D-glucose = a flavonol 3-O-beta-D-glucosyl-(1->2)-beta-D-glucosyl-(1->2)-beta-D-glucoside + UDP + H(+)
- ModelSEED rxn17586 (UDP-glucose:flavonol-3-O-beta-D-glucosyl-(1->2)-beta-D-glucoside 2'''-O-beta-D-glucosyltransferase; 2.4.1.240-RXN.c; flavonol-3-O-glycoside glucosyltransferase): Flavonol-glucosyl-glucosides + UDP-GLUCOSE = UDP + Flavonol-glucosyl-glucosyl-glucosides
- ModelSEED rxn45472: UDP-glucose + Flavonol-glucosyl-glucosides = UDP + Flavonol-glucosyl-glucosyl-glucosides
